Mll2434 regulon
Mesorhizobium loti MAFF303099, RegPrecise 3

Regulator family: GntR/MocR
Regulator locus tag: mll2434
Regulog: Mll2434 - Rhizobiales
Regulator type: Transcription factor
Size: 2 genes in 1 operons
Method: comparative genomics reconstruction; positions are relative to the first gene's start codon

Regulated operons:
Operon mviM-iolE
  Site: ATCTGGTTCC-(14)-ATCTGGTTCT-(6)-GGAACCAAAG at -99 (score 13.4)
  mviM (mlr2436): NADH-dependent dyhydrogenase
  iolE (mlr2437): rhizopine catabolism protein MocC
